Organism: Arabidopsis thaliana
Source: PlantGSEA

Genes (183):
GER3, ENODL14, KCS16, GER2, AT1G06360, AT4G14060, AOC4, AT5G23830, AT1G05210, AT1G72230, AT5G02550, CYP705A5, HSF1, TIP4;1, AT3G01190, STOMAGEN, GASA4, AT2G40530, AT3G41768, EMB3105, AT3G28550, AT3G49880, AT1G34510, AT3G53850, AT5G07030,
ENODL15, AT3G25190, UGT71C1, ZIP3, AT3G22570, CLE5, MSRB9, AT3G44326, AT5G19060, BCCP2, WIT1, AT5G44550, AT5G38930, AT1G67330, AT5G16250, AT5G49120, AT1G67865, AT5G19340, ENDO5, AT3G17680, CYP77B1, AT5G06270, AT5G14330, IGMT5, AT5G17820,
AT5G39130, AT5G38940, AT1G66800, AMT1;3, AT2G01020, AT1G68400, AT4G38660, AT4G22490, AT1G75800, FLR1, BGLU1, AT4G22520, AT1G20030, AT4G11310, PIP2;4, CYCD3;2, PGL5, AT4G30170, AT3G02120, HTA11, CXE18, AT5G40510, AT2G43470, AT4G22212, AT1G67860,
AT1G47480, AT4G00780, EXPA18, AT1G30870, AT3G62780, AIR1, MOP10, AT1G05240, AT2G38380, AT4G09090, EXT6, EDA4, UNE11, MLP328, AT1G05250, HTR12, AT5G42510, AT4G12510, AGP14, PRP3, AT5G39160, AT2G47540, AT1G62500, AT5G25490, AT4G38080,
F8H, AT3G18960, AT5G46900, AT4G22510, AT4G29030, AT4G39860, AT5G57625, RHS13, NAKR3, TIP2;3, AT4G20390, COBL5, GAMMA-TIP, AT2G43535, AT4G11290, DWF1, RALF1, CML11, DGR1, PDCB3, AT5G55450, AT4G11320, AT1G67870, AT4G22230, ROPGEF1,
BGLU15, PIP2;8, VSP1, ATX2, AT2G28790, AT2G43150, UGT71C3, AT5G47980, FAP3, AT5G48490, AT4G03120, AT4G01580, AT4G22235, AT4G22610, LTL1, AT5G46890, AT1G64590, PDF1, AT5G03545, AT5G23840, DR4, MLP34, FBA7, AT5G24490, AT2G16005,
AT4G12545, CYP81F4, FLDH, AT4G31290, AT4G12520, AT5G66940, AT4G22810, AT5G66580, PEL3, GATA12, AGP30, AT1G70790, AT4G37700, AT1G06610, TCP4, AT2G01010, RPL4, RLK902, AT1G80280, AT1G14960, AT4G26220, AT4G09160, AT1G45015, AT5G62340, AT4G26010,
SWI3C, AT2G43030, AT3G05727, AT3G41979, AT4G11190, AT5G42500, AT1G12030, AT2G38390

Arabidopsis genomic regions down-regulated expression upon rrp41est mutation (TableS2 PubmedID:18160042)

Set: CHEKANOVA_RRP41-EST-MUTATION_DN
The exosome complex plays a central and essential role in RNA metabolism. However, comprehensive studies of exosome substrates and functional analyses of its subunits are lacking. Here, we demonstrate that as opposed to yeast and metazoans the plant exosome core possesses an unanticipated functional plasticity and present a genome-wide atlas of Arabidopsis exosome targets. Additionally, our study provides evidence for widespread polyadenylation- and exosome-mediated RNA quality control in plants, reveals unexpected aspects of sTable structural RNA metabolism, and uncovers numerous novel exosome substrates. These include a select subset of mRNAs, miRNA processing intermediates, and hundreds of noncoding RNAs, the vast majority of which have not been previously described and belong to a layer of the transcriptome that can only be visualized upon inhibition of exosome activity. These first genome-wide maps of exosome substrates will aid in illuminating new fundamental components and regulatory mechanisms of eukaryotic transcriptomes
Authors: Liming Lai and Xijin Ge
Collection: Literature
